LRRN2 (leucine rich repeat neuronal 2)
Signalling relations curated in SPIKE. Organism: Homo sapiens.

Interacts with: VCL (IP) [PMID 16189514]